EC 3.4.23.35: barrierpepsin

Other names: Bar proteinase; extracellular 'barrier' protein
Class: Hydrolases (EC 3.-.-.-) > Acting on peptide bonds (peptidases) (EC 3.4.-.-) > Aspartic endopeptidases (EC 3.4.23.-)
Reaction catalysed:
- Selective cleavage of 6-Leu-|-Lys-7 bond in the pheromone alpha-mating factor
Comments:
- Belongs to peptidase family A1.

Swiss-Prot proteins (1 in 1 organisms):
- Saccharomyces cerevisiae (strain ATCC 204508 / S288c) (Baker's yeast): BAR1 (P12630)
